The Arylamine Foldamer (AAF) Family (TC 1.D.25)

Transporter Classification Database family. Class 1: Channels/Pores; subclass 1.D: Non-Ribosomally Synthesized Channels.

Small arylamide foldamers, designed to mimic the amphiphilic nature of antimicrobial peptides, are bactericidal against both Gram-negative and Gram-positive bacteria (Mensa et al., 2011). These foldamers cause large changes in the permeability of the outer-membrane of Escherichia coli and more limited permeabilization of the inner membrane which reaches critical levels corresponding with the time required to bring about bacterial cell death. Transcriptional profiling of E. coli treated with sub-lethal concentrations of the arylamides showed induction of genes related to membrane and oxidative stresses, with some overlap to the effects observed for polymyxin B (Mensa et al., 2011). Protein secretion into the periplasm and the outer-membrane is also compromised, possibly contributing to the lethality of the arylamide compounds. The use of cell-penetrating peptide foldamers as drug-delivery tools has been reviewed (Oba 2019), and more recently, foldamer-mediated transport across phospholipid bilayershas been reviewed (Zubair et al. 2024). Foldamer transporters are described in TC families 1.D.25, 1.D.175, 1.D.225. and 1.D.281.